Organism: Pectobacterium atrosepticum (strain SCRI 1043 / ATCC BAA-672) (Erwinia carotovora subsp. atroseptica)

Sub-pathway: 5-phospho-alpha-D-ribose 1-diphosphate from D-ribose 5-phosphate (route II)
Step 3 of 3: Ribose 1,5-bisphosphate phosphokinase PhnN, gene phnN (ECA0497), UniProt Q6D9W6, EC 2.7.4.23
  alpha-D-ribose 1,5-bisphosphate + ATP = 5-phospho-alpha-D-ribose 1-diphosphate + ADP [RHEA:20109]
  Function: Catalyzes the phosphorylation of ribose 1,5-bisphosphate to 5-phospho-D-ribosyl alpha-1-diphosphate (PRPP).
  Evidence for the pathway: by sequence model

Pathway: 5-phospho-alpha-D-ribose 1-diphosphate biosynthesis (metabolic intermediate biosynthesis) in Pectobacterium atrosepticum (strain SCRI 1043 / ATCC BAA-672) (Erwinia carotovora subsp. atroseptica).
